tnfa (ZFIN:ZDB-GENE-050317-1)
Organism: Danio rerio
Type: Gene Ontology causal activity model

Annotated activities:
- tnfa acts causally upstream of or within inflammatory response [PMID 25730872]
- tnfa acts causally upstream of or within response to arsenic-containing substance [PMID 16007375]
- tnfa acts causally upstream of or within intestinal epithelial structure maintenance [PMID 25730872]
- tnfa acts causally upstream of or within fin regeneration [PMID 28796253]
- tnfa acts causally upstream of or within response to molecule of bacterial origin [PMID 19201835]
- tnfa acts causally upstream of or within response to exogenous dsRNA [PMID 19201835]
- tnfa acts causally upstream of or within regeneration [PMID 23575850]
- tnfa acts causally upstream of or within response to bacterium [PMID 17400579]
- tnfa acts causally upstream of or within liver development [PMID 21064033]
- tnfa acts causally upstream of or within response to lipopolysaccharide [PMID 19201835]
- tnfa acts causally upstream of or within immune response [PMID 15752547]
- tnfa acts causally upstream of or within response to virus [PMID 25746990]
- tnfa acts causally upstream of or within autophagy [PMID 27351838]
- tnfa acts causally upstream of or within defense response to bacterium [PMID 19047404]